EIF3M (eukaryotic translation initiation factor 3, subunit M)
Signalling relations curated in SPIKE. Organism: Homo sapiens.

Interacts with: EIF3F (Y2H) [PMID 16169070, 17145710]; TNIK (Y2H) [PMID 17145710]; IKBKE (Y2H) [PMID 17145710, 17353931]; CSH1 (Y2H) [PMID 17145710]; EIF4A2 (IP) [PMID 17353931]; ACTR6 (Y2H) [PMID 17145710, 17353931]; EIF1B (Y2H) [PMID 17145710, 17353931]; ACTB (Y2H) [PMID 17145710]; EXOSC10 (Y2H) [PMID 15231747]; PRKAB1 (Y2H) [PMID 17145710, 17353931]; TRAF6 (Y2H) [PMID 17145710, 17353931]; NME2 (Y2H) [PMID 17145710, 17353931]; EIF3A (Y2H) [PMID 17145710, 17353931]